Relations of Homo sapiens MBOAT2 in Recon X, through Pathway Commons
These relations were computed from reaction records, so a cited paper may support only one of the underlying steps.

MBOAT2 catalyses a step that follows the step catalysed by ACAA2 [PMID 6361812, 8132483, 14598172, 20195903, 20490924]; ACADM [PMID 6361812, 8132483, 14598172, 20195903, 20490924]; ACSM1 [PMID 3297476, 6361812, 8132483, 11470804, 14598172]; BBOX1 [PMID 6361812, 8132483, 9753662, 14598172]; CPT1A [PMID 44, 3955080, 6361812, 7551818, 7977144, 8132483 and 31 more]; CPT1B [PMID 44, 3955080, 6361812, 7551818, 7977144, 8132483 and 31 more]; CPT1C [PMID 44, 3955080, 6361812, 7551818, 7977144, 8132483 and 31 more]; CPT2 [PMID 44, 3955080, 6361812, 7551818, 7977144, 8132483 and 31 more]; ECHS1 [PMID 6361812, 8132483, 14598172, 20195903, 20490924]; HADH [PMID 6361812, 8132483, 14598172, 20195903, 20490924]; IDH1 [PMID 1735445, 1988962, 2355017, 6361812, 7892212, 8132483 and 1 more]; IDH2 [PMID 1735445, 1988962, 2355017, 6361812, 7892212, 8132483 and 1 more]; SLC22A5 [PMID 6361812, 8132483, 9933568, 12827517, 12883891, 14598172]; SLC25A20 [PMID 6361812, 8132483, 14598172].
MBOAT2 catalyses a step that precedes the step catalysed by CPT1A [PMID 6361812, 8132483, 9691089, 14598172, 18175080, 20591710]; CPT1B [PMID 6361812, 8132483, 9344464, 14598172, 18175080, 20591710]; CPT1C [PMID 6361812, 8132483, 14598172, 18175080, 20591710]; CPT2 [PMID 1528846, 6361812, 8132483, 14598172, 18175080, 20591710]; CRAT [PMID 3759988, 6361812, 8132483, 11257506, 14598172]; SLC25A20 [PMID 6361812, 8132483, 14598172]; SPR [PMID 1735445, 1988962, 2355017, 6361812, 7892212, 8132483 and 1 more].
MBOAT2 controls transport of the chemical (R)-carnitine [PMID 6361812, 8132483, 14598172]; butyryl-CoA(4-) [PMID 6361812, 8132483, 14598172].